Compound: 2,2',5-Trichloro-4-hydroxybiphenyl
KEGG compound C15212

Properties
Formula: C12H7Cl3O
Exact mass: 271.9562
Mol weight: 273.5424

Cross-references
PubChem: 17396209
ChEBI: 79725
NIKKAJI: J1.013.602D
